Pathway: peptidoglycan biosynthesis
Organism: Escherichia coli (strain K12)

Class: Cell wall biogenesis

Member: Alanine racemase, biosynthetic, gene alr (b4053), UniProt P0A6B4, EC 5.1.1.1
  L-alanine = D-alanine [RHEA:20249] PMID:18434499
  Cofactors: pyridoxal 5'-phosphate
  Evidence for the pathway: curator inference (PMID:18434499)
Member: D-alanyl-D-alanine carboxypeptidase DacA, gene dacA (b0632), UniProt P0AEB2, EC 3.4.16.4, 3.5.2.6
  Preferential cleavage: (Ac)2-L-Lys-D-Ala-|-D-Ala. Also transpeptidation of peptidyl-alanyl moieties that are N-acyl substituents of D-alanine.
  a beta-lactam + H2O = a substituted beta-amino acid [RHEA:20401]
  Location: Cell inner membrane; Peripheral membrane protein; Cytoplasmic side
  Function: Removes C-terminal D-alanyl residues from sugar-peptide cell wall precursors.
Member: D-alanyl-D-alanine carboxypeptidase DacB, gene dacB (b3182), UniProt P24228, EC 3.4.16.4, 3.4.21.-
  Preferential cleavage: (Ac)2-L-Lys-D-Ala-|-D-Ala. Also transpeptidation of peptidyl-alanyl moieties that are N-acyl substituents of D-alanine.
  Location: Periplasm
  Function: Not involved in transpeptidation but exclusively catalyzes a DD-carboxypeptidase and DD-endopeptidase reaction.
Member: D-alanyl-D-alanine carboxypeptidase DacC, gene dacC (b0839), UniProt P08506, EC 3.4.16.4
  Preferential cleavage: (Ac)2-L-Lys-D-Ala-|-D-Ala. Also transpeptidation of peptidyl-alanyl moieties that are N-acyl substituents of D-alanine.
  Location: Cell inner membrane; Peripheral membrane protein; Periplasmic side
Member: D-alanyl-D-alanine carboxypeptidase DacD, gene dacD (b2010), UniProt P33013, EC 3.4.16.4
  Preferential cleavage: (Ac)2-L-Lys-D-Ala-|-D-Ala. Also transpeptidation of peptidyl-alanyl moieties that are N-acyl substituents of D-alanine.
  Location: Cell inner membrane; Peripheral membrane protein
  Function: Removes C-terminal D-alanyl residues from sugar-peptide cell wall precursors.
Member: D-alanine--D-alanine ligase A, gene ddlA (b0381), UniProt P0A6J8, EC 6.3.2.4
  2 D-alanine + ATP = D-alanyl-D-alanine + ADP + phosphate + H(+) [RHEA:11224] PMID:1993184
  Cofactors: Mg(2+), Mn(2+)
  Location: Cytoplasm
  Function: Cell wall formation.
Member: D-alanine--D-alanine ligase B, gene ddlB (b0092), UniProt P07862, EC 6.3.2.4
  2 D-alanine + ATP = D-alanyl-D-alanine + ADP + phosphate + H(+) [RHEA:11224] PMID:1554356
  Cofactors: Mg(2+), Mn(2+)
  Location: Cytoplasm
  Function: Cell wall formation.
Member: Probable L,D-transpeptidase ErfK/SrfK, gene erfK (b1990), UniProt P39176, EC 2.-.-.-
  Location: Periplasm
  Function: Responsible, at least in part, for anchoring of the major outer membrane lipoprotein (Lpp, also known as the Braun lipoprotein) to the peptidoglycan via a meso-diaminopimelyl-L-Lys- bond on the terminal residue of Lpp.
Member: Peptidoglycan D,D-transpeptidase FtsI, gene ftsI (b0084), UniProt P0AD68, EC 3.4.16.4
  Preferential cleavage: (Ac)2-L-Lys-D-Ala-|-D-Ala. Also transpeptidation of peptidyl-alanyl moieties that are N-acyl substituents of D-alanine. PMID:3531167, PMID:6450748, PMID:7030331
  Regulation: Inhibited by beta-lactam antibiotics such as penicillin, moenomycin, macarbomycin, furazlocillin and piperacillin. Antibiotics inhibit the activity by binding to the catalytic serine.
  Location: Cell inner membrane; Single-pass membrane protein; Periplasmic side
  Function: Essential cell division protein that catalyzes cross-linking of the peptidoglycan cell wall at the division septum (PubMed:1103132, PubMed:3531167, PubMed:6450748, PubMed:7030331, PubMed:9614966). Required for localization of FtsN (PubMed:9282742).
  Evidence for the pathway: experimental (PMID:6450748)
Member: Probable peptidoglycan glycosyltransferase FtsW, gene ftsW (b0089), UniProt P0ABG4, EC 2.4.99.28
  [GlcNAc-(1->4)-Mur2Ac(oyl-L-Ala-gamma-D-Glu-L-Lys-D-Ala-D-Ala)](n)-di-trans,octa-cis-undecaprenyl diphosphate + beta-D-GlcNAc-(1->4)-Mur2Ac(oyl-L-Ala-gamma-D-Glu-L-Lys-D-Ala-D-Ala)-di-trans,octa-cis-undecaprenyl diphosphate = [GlcNAc-(1->4)-Mur2Ac(oyl-L-Ala-gamma-D-Glu-L-Lys-D-Ala-D-Ala)](n+1)-di-trans,octa-cis-undecaprenyl diphosphate + di-trans,octa-cis-undecaprenyl diphosphate + H(+) [RHEA:23708]
  Location: Cell inner membrane; Multi-pass membrane protein
  Evidence for the pathway: by sequence model
Member: Phospho-N-acetylmuramoyl-pentapeptide-transferase, gene mraY (b0087), UniProt P0A6W3, EC 2.7.8.13
  UDP-N-acetyl-alpha-D-muramoyl-L-alanyl-gamma-D-glutamyl-meso-2,6-diaminopimeloyl-D-alanyl-D-alanine + di-trans,octa-cis-undecaprenyl phosphate = di-trans,octa-cis-undecaprenyl diphospho-N-acetyl-alpha-D-muramoyl-L-alanyl-D-glutamyl-meso-2,6-diaminopimeloyl-D-alanyl-D-alanine + UMP [RHEA:28386] PMID:1846850, PMID:215212
  Cofactors: Mg(2+)
  Location: Cell inner membrane; Multi-pass membrane protein
  Function: Catalyzes the initial step of the lipid cycle reactions in the biosynthesis of the cell wall peptidoglycan: transfers peptidoglycan precursor phospho-MurNAc-pentapeptide from UDP-MurNAc-pentapeptide onto the lipid carrier undecaprenyl phosphate, yielding undecaprenyl-pyrophosphoryl-MurNAc-pentapeptide, known as lipid I.
  Evidence for the pathway: curator inference (PMID:215212)
Member: Penicillin-binding protein 1A, gene mrcA (b3396), UniProt P02918, EC 2.4.99.28, 3.4.16.4
  [GlcNAc-(1->4)-Mur2Ac(oyl-L-Ala-gamma-D-Glu-L-Lys-D-Ala-D-Ala)](n)-di-trans,octa-cis-undecaprenyl diphosphate + beta-D-GlcNAc-(1->4)-Mur2Ac(oyl-L-Ala-gamma-D-Glu-L-Lys-D-Ala-D-Ala)-di-trans,octa-cis-undecaprenyl diphosphate = [GlcNAc-(1->4)-Mur2Ac(oyl-L-Ala-gamma-D-Glu-L-Lys-D-Ala-D-Ala)](n+1)-di-trans,octa-cis-undecaprenyl diphosphate + di-trans,octa-cis-undecaprenyl diphosphate + H(+) [RHEA:23708] PMID:7006606
  Preferential cleavage: (Ac)2-L-Lys-D-Ala-|-D-Ala. Also transpeptidation of peptidyl-alanyl moieties that are N-acyl substituents of D-alanine. PMID:7006606
  Location: Cell inner membrane; Single-pass type II membrane protein
  Evidence for the pathway: experimental (PMID:7006606)
Member: Penicillin-binding protein 1B, gene mrcB (b0149), UniProt P02919, EC 2.4.99.28, 3.4.16.4
  [GlcNAc-(1->4)-Mur2Ac(oyl-L-Ala-gamma-D-Glu-L-Lys-D-Ala-D-Ala)](n)-di-trans,octa-cis-undecaprenyl diphosphate + beta-D-GlcNAc-(1->4)-Mur2Ac(oyl-L-Ala-gamma-D-Glu-L-Lys-D-Ala-D-Ala)-di-trans,octa-cis-undecaprenyl diphosphate = [GlcNAc-(1->4)-Mur2Ac(oyl-L-Ala-gamma-D-Glu-L-Lys-D-Ala-D-Ala)](n+1)-di-trans,octa-cis-undecaprenyl diphosphate + di-trans,octa-cis-undecaprenyl diphosphate + H(+) [RHEA:23708] PMID:19458048, PMID:6389538
  Preferential cleavage: (Ac)2-L-Lys-D-Ala-|-D-Ala. Also transpeptidation of peptidyl-alanyl moieties that are N-acyl substituents of D-alanine. PMID:6389538
  Location: Cell inner membrane; Single-pass type II membrane protein
  Function: Cell wall formation. Synthesis of cross-linked peptidoglycan from the lipid intermediates. The enzyme has a penicillin-insensitive transglycosylase N-terminal domain (formation of linear glycan strands) and a penicillin-sensitive transpeptidase C-terminal domain (cross-linking of the peptide subunits).
Member: Peptidoglycan D,D-transpeptidase MrdA, gene mrdA (b0635), UniProt P0AD65, EC 3.4.16.4
  Preferential cleavage: (Ac)2-L-Lys-D-Ala-|-D-Ala. Also transpeptidation of peptidyl-alanyl moieties that are N-acyl substituents of D-alanine. PMID:3009484, PMID:30995398
  Regulation: Inhibited by mecillinam and benzylpenicillin (PubMed:1103132, PubMed:3009484). Inhibited by diazabicyclooctane (DBO)-based avibactam and CPD4, with IC(50) values of 0.59 uM and 0.01 uM, respectively (PubMed:30995398).
  Location: Cell inner membrane; Single-pass membrane protein
  Function: Catalyzes cross-linking of the peptidoglycan cell wall (PubMed:3009484). Responsible for the determination of the rod shape of the cell (PubMed:1103132). Is probably required for lateral peptidoglycan synthesis and maintenance of the correct diameter during lateral and centripetal growth (PubMed:12519203).
  Evidence for the pathway: experimental (PMID:3009484, PMID:37620344, PMID:30995398)
Member: Peptidoglycan glycosyltransferase MrdB, gene mrdB (b0634), UniProt P0ABG7, EC 2.4.99.28
  [GlcNAc-(1->4)-Mur2Ac(oyl-L-Ala-gamma-D-Glu-L-Lys-D-Ala-D-Ala)](n)-di-trans,octa-cis-undecaprenyl diphosphate + beta-D-GlcNAc-(1->4)-Mur2Ac(oyl-L-Ala-gamma-D-Glu-L-Lys-D-Ala-D-Ala)-di-trans,octa-cis-undecaprenyl diphosphate = [GlcNAc-(1->4)-Mur2Ac(oyl-L-Ala-gamma-D-Glu-L-Lys-D-Ala-D-Ala)](n+1)-di-trans,octa-cis-undecaprenyl diphosphate + di-trans,octa-cis-undecaprenyl diphosphate + H(+) [RHEA:23708] PMID:27643381, PMID:37620344
  Regulation: No effect on activity by EDTA indicating that the activity is not metal-dependent.
  Location: Cell inner membrane; Multi-pass membrane protein
  Function: Peptidoglycan polymerase that is essential for cell wall elongation (PubMed:27643381, PubMed:37620344). Also required for the maintenance of the rod cell shape (PubMed:2644207). Functions probably in conjunction with the penicillin-binding protein 2 (mrdA) (PubMed:2644207, PubMed:27643381, PubMed:37620344).
  Evidence for the pathway: experimental (PMID:27643381, PMID:37620344)
Member: Biosynthetic peptidoglycan transglycosylase, gene mtgA (b3208), UniProt P46022, EC 2.4.99.28
  [GlcNAc-(1->4)-Mur2Ac(oyl-L-Ala-gamma-D-Glu-L-Lys-D-Ala-D-Ala)](n)-di-trans,octa-cis-undecaprenyl diphosphate + beta-D-GlcNAc-(1->4)-Mur2Ac(oyl-L-Ala-gamma-D-Glu-L-Lys-D-Ala-D-Ala)-di-trans,octa-cis-undecaprenyl diphosphate = [GlcNAc-(1->4)-Mur2Ac(oyl-L-Ala-gamma-D-Glu-L-Lys-D-Ala-D-Ala)](n+1)-di-trans,octa-cis-undecaprenyl diphosphate + di-trans,octa-cis-undecaprenyl diphosphate + H(+) [RHEA:23708] PMID:18165305, PMID:8772200
  Regulation: Inhibited by EDTA (PubMed:6368264). Stimulated by Ca(2+), Mn(2+) and Co(2+) (PubMed:6368264). Not inhibited by flavomycin (PubMed:8772200).
  Location: Cell inner membrane; Single-pass membrane protein
  Evidence for the pathway: experimental (PMID:18165305)
Member: UDP-N-acetylglucosamine 1-carboxyvinyltransferase, gene murA (b3189), UniProt P0A749, EC 2.5.1.7
  phosphoenolpyruvate + UDP-N-acetyl-alpha-D-glucosamine = UDP-N-acetyl-3-O-(1-carboxyvinyl)-alpha-D-glucosamine + phosphate [RHEA:18681] PMID:1512209, PMID:20392080
  Regulation: Competitively inhibited by UDP-N-acetylglucosamine 3'-phosphate, with a Ki of 7 uM (PubMed:21445328). In vitro inhibited by covalent binding of fosfomycin and the fungal product terreic acid in the presence of substrate UDP-N-acetylglucosamine, with an inactivation rate constant of 102 M(-1)sec(-1) for terreic acid (PubMed:20392080).
  Location: Cytoplasm
  Evidence for the pathway: experimental (PMID:1512209)
Member: UDP-N-acetylenolpyruvoylglucosamine reductase, gene murB (b3972), UniProt P08373, EC 1.3.1.98
  UDP-N-acetyl-alpha-D-muramate + NADP(+) = UDP-N-acetyl-3-O-(1-carboxyvinyl)-alpha-D-glucosamine + NADPH + H(+) [RHEA:12248]
  Cofactors: FAD
  Location: Cytoplasm
Member: UDP-N-acetylmuramate--L-alanine ligase, gene murC (b0091), UniProt P17952, EC 6.3.2.8
  UDP-N-acetyl-alpha-D-muramate + L-alanine + ATP => UDP-N-acetyl-alpha-D-muramoyl-L-alanine + ADP + phosphate + H(+) [RHEA:23372] PMID:7601127, PMID:8634272
  Regulation: Activity is inhibited by alanine analogs such as 3-fluoro-L-alanine, 3-cyano-L-alanine and 3-chloro-L-alanine.
  Location: Cytoplasm
  Evidence for the pathway: experimental (PMID:7601127)
Member: UDP-N-acetylmuramoylalanine--D-glutamate ligase, gene murD (b0088), UniProt P14900, EC 6.3.2.9
  UDP-N-acetyl-alpha-D-muramoyl-L-alanine + D-glutamate + ATP = UDP-N-acetyl-alpha-D-muramoyl-L-alanyl-D-glutamate + ADP + phosphate + H(+) [RHEA:16429] PMID:1765076
  Cofactors: Mg(2+)
  Location: Cytoplasm
  Function: Cell wall formation (Probable). Catalyzes the addition of glutamate to the nucleotide precursor UDP-N-acetylmuramoyl-L-alanine (UMA) (PubMed:1765076).
Member: UDP-N-acetylmuramoyl-L-alanyl-D-glutamate--2,6-diaminopimelate ligase, gene murE (b0085), UniProt P22188, EC 6.3.2.13
  UDP-N-acetyl-alpha-D-muramoyl-L-alanyl-D-glutamate + meso-2,6-diaminopimelate + ATP = UDP-N-acetyl-alpha-D-muramoyl-L-alanyl-gamma-D-glutamyl-meso-2,6-diaminopimelate + ADP + phosphate + H(+) [RHEA:23676] PMID:11124264, PMID:2269304
  Cofactors: Mg(2+)
  Regulation: Activated by potassium phosphate.
  Location: Cytoplasm
  Function: Catalyzes the addition of meso-diaminopimelic acid to the nucleotide precursor UDP-N-acetylmuramoyl-L-alanyl-D-glutamate (UMAG) in the biosynthesis of bacterial cell-wall peptidoglycan. Is also able to use many meso-diaminopimelate analogs as substrates, although much less efficiently, but not L-lysine.
Member: UDP-N-acetylmuramoyl-tripeptide--D-alanyl-D-alanine ligase, gene murF (b0086), UniProt P11880, EC 6.3.2.10
  D-alanyl-D-alanine + UDP-N-acetyl-alpha-D-muramoyl-L-alanyl-gamma-D-glutamyl-meso-2,6-diaminopimelate + ATP = UDP-N-acetyl-alpha-D-muramoyl-L-alanyl-gamma-D-glutamyl-meso-2,6-diaminopimeloyl-D-alanyl-D-alanine + ADP + phosphate + H(+) [RHEA:28374] PMID:2186811
  Location: Cytoplasm
  Function: Involved in cell wall formation. Catalyzes the final step in the synthesis of UDP-N-acetylmuramoyl-pentapeptide, the precursor of murein.
  Evidence for the pathway: experimental (PMID:2186811)
Member: UDP-N-acetylglucosamine--N-acetylmuramyl-(pentapeptide) pyrophosphoryl-undecaprenol N-acetylglucosamine transferase, gene murG (b0090), UniProt P17443, EC 2.4.1.227
  di-trans,octa-cis-undecaprenyl diphospho-N-acetyl-alpha-D-muramoyl-L-alanyl-D-glutamyl-meso-2,6-diaminopimeloyl-D-alanyl-D-alanine + UDP-N-acetyl-alpha-D-glucosamine = di-trans,octa-cis-undecaprenyl diphospho-[N-acetyl-alpha-D-glucosaminyl-(1->4)]-N-acetyl-alpha-D-muramoyl-L-alanyl-D-glutamyl-meso-2,6-diaminopimeloyl-D-alanyl-D-alanine + UDP + H(+) [RHEA:31227] PMID:10338150, PMID:12538870, PMID:1649817
  Location: Cell inner membrane; Peripheral membrane protein; Cytoplasmic side
  Evidence for the pathway: experimental (PMID:1649817)
Member: Glutamate racemase, gene murI (b3967), UniProt P22634, EC 5.1.1.3
  L-glutamate = D-glutamate [RHEA:12813] PMID:17568739, PMID:8098327
  Regulation: The low basal catalytic activity in increased 1000-fold in the presence of UDP-MurNAc-L-Ala, the product of the preceding enzyme in the peptidoglycan biosynthesis.
  Function: Provides the (R)-glutamate required for cell wall biosynthesis.
  Evidence for the pathway: experimental (PMID:1355768, PMID:8098327, PMID:17568739)
Member: Lipid II flippase MurJ, gene murJ (b1069), UniProt P0AF16
  Location: Cell inner membrane; Multi-pass membrane protein
  Function: Involved in peptidoglycan biosynthesis. Transports lipid-linked peptidoglycan precursors from the inner to the outer leaflet of the cytoplasmic membrane.
  Evidence for the pathway: experimental (PMID:25013077)
Member: Penicillin-binding protein 1C, gene pbpC (b2519), UniProt P76577, EC 2.4.99.28
  [GlcNAc-(1->4)-Mur2Ac(oyl-L-Ala-gamma-D-Glu-L-Lys-D-Ala-D-Ala)](n)-di-trans,octa-cis-undecaprenyl diphosphate + beta-D-GlcNAc-(1->4)-Mur2Ac(oyl-L-Ala-gamma-D-Glu-L-Lys-D-Ala-D-Ala)-di-trans,octa-cis-undecaprenyl diphosphate = [GlcNAc-(1->4)-Mur2Ac(oyl-L-Ala-gamma-D-Glu-L-Lys-D-Ala-D-Ala)](n+1)-di-trans,octa-cis-undecaprenyl diphosphate + di-trans,octa-cis-undecaprenyl diphosphate + H(+) [RHEA:23708] PMID:10542235
  Regulation: Transglycosylase activity can be inhibited by moenomycin.
  Location: Cell inner membrane; Single-pass type II membrane protein
Member: Peptidoglycan editing factor PgeF, gene pgeF (b2593), UniProt P33644, EC 3.5.-.-, 3.5.4.4, 1.10.3.-, 2.4.2.1, 2.4.2.28
  adenosine + phosphate = alpha-D-ribose 1-phosphate + adenine [RHEA:27642] PMID:31978345
  inosine + phosphate = alpha-D-ribose 1-phosphate + hypoxanthine [RHEA:27646] PMID:31978345
  S-methyl-5'-thioadenosine + phosphate = 5-(methylsulfanyl)-alpha-D-ribose 1-phosphate + adenine [RHEA:11852] PMID:31978345
  adenosine + H2O + H(+) = inosine + NH4(+) [RHEA:24408] PMID:31978345
  Cofactors: Cu(2+), Zn(2+)
  Location: Cytoplasm
  Evidence for the pathway: experimental (PMID:40632566, PMID:28612943)
Member: Probable L,D-transpeptidase YbiS, gene ybiS (b0819), UniProt P0AAX8, EC 2.-.-.-
  Location: Periplasm
  Function: Responsible, at least in part, for anchoring of the major outer membrane lipoprotein (Lpp, also known as the Braun lipoprotein) to the peptidoglycan via a meso-diaminopimelyl-L-Lys- bond on the terminal residue of Lpp. Can be oxidized in vivo, its reduction depends preferentially on DsbG, although DsbC is able to partially replace DsbG.
Member: Probable L,D-transpeptidase YcbB, gene ycbB (b0925), UniProt P22525, EC 2.-.-.-
  Location: Membrane; Single-pass membrane protein
  Function: Responsible, at least in part, for generating a meso-diaminopimelyl-3-a meso-diaminopimelyl-3 cross-link.
Member: Probable L,D-transpeptidase YcfS, gene ycfS (b1113), UniProt P75954, EC 2.-.-.-
  Location: Periplasm
  Function: Responsible, at least in part, for anchoring of the major outer membrane lipoprotein (Lpp, also known as the Braun lipoprotein) to the peptidoglycan via a meso-diaminopimelyl-L-Lys- bond on the terminal residue of Lpp.
Member: Probable L,D-transpeptidase YnhG, gene ynhG (b1678), UniProt P76193, EC 2.-.-.-
  Location: Periplasm
  Function: Responsible, at least in part, for generating a meso-diaminopimelyl-3-a meso-diaminopimelyl-3 cross-link.
